Ligand: stan
Organism: Drosophila melanogaster
Protein name: Protocadherin-like wing polarity protein stan

Receptors in cell-cell communication lists:
stan (Protocadherin-like wing polarity protein stan): listed by FlyPhoneDB2; other; high rank; annotation